Reaction: 1,2-Diacyl-sn-glycerol (1-hexadecanoyl,2-(9Z)-octadecenoyl, 16:0/18:1(9Z)) + 1-(11Z)-octadecenoyl,2-(11Z)-octadecenoyl-sn-glycerol 3-phosphate = Triacylglycerol (16:0/18:1(9Z)/18:1(11Z)) + 1-(11E-octadecenoyl)-sn-glycero-3-phosphate
Not balanced or not checked.
Compounds:
- 1,2-Diacyl-sn-glycerol (1-hexadecanoyl,2-(9Z)-octadecenoyl, 16:0/18:1(9Z)) (MNXM145574; biggM:12dgr1601819Z)
- 1-(11Z)-octadecenoyl,2-(11Z)-octadecenoyl-sn-glycerol 3-phosphate (MNXM145833; biggM:pa18111Z18111Z)
- Triacylglycerol (16:0/18:1(9Z)/18:1(11Z)) (MNXM728755; biggM:tag1601819Z18111Z)
- 1-(11E-octadecenoyl)-sn-glycero-3-phosphate (MNXM732145; slm:000020617), C21H39O7P, charge -2, SMILES CCCCCC/C=C/CCCCCCCCCC(=O)OC[C@@H](O)COP(=O)([O-])[O-]

The same reaction in each source database:
- BiGG: 1-octadec-11-enoyl-sn-glycerol 3-phosphate + Triacylglycerol (16:0/18:1(9Z)/18:1(11Z)) = 1,2-Diacyl-sn-glycerol (1-hexadecanoyl,2-(9Z)-octadecenoyl, 16:0/18:1(9Z)) + 1-(11Z)-octadecenoyl,2-(11Z)-octadecenoyl-sn-glycerol 3-phosphate

Names: Phospholipid: diacylglycerol acyltransferase (18:1(11Z))

Source identifiers: BiGG PLDAGAT1601819Z18111Z2
MetaNetX MNXR102913
